A logical model (Homo sapiens)

- ATF4: symbol path_0_sa104; levels 0-1; hgnc 786; refseq NM_001675; GeneID 468; hgnc ATF4; UniProt P18848 ATF4; Ensembl ENSG00000128272
- retrograde_space_transport_space_from_space_ER_space_to_space_cytosol_phenotype: symbol path_0_sa15; levels 0-1; GO:0030970
- DNAJC3_rna: symbol path_0_sa517; levels 0-1; Ensembl ENSG00000102580; hgnc DNAJC3; hgnc 9439; refseq NM_006260; UniProt Q13217 DNAJC3; GeneID 5611
- SIGMAR1_mitochondria-associated_space_endoplasmic_space_reticulum_space_membrane: symbol path_1_sa86; levels 0-1; refseq NM_005866; hgnc SIGMAR1; Ensembl ENSG00000147955; GeneID 10280; hgnc 8157; UniProt Q99720 SIGMAR1
- PPP2CA: symbol path_0_sa603; levels 0-1; fixed; GeneID 5515; Ensembl ENSG00000113575; refseq NM_002715; EC 3.1.3.16; UniProt P67775 PPP2CA; hgnc PPP2CA; hgnc 9299
- XBP1_rna: symbol path_0_sa206; levels 0-1; refseq NM_005080; hgnc 12801; Ensembl ENSG00000100219; hgnc XBP1; GeneID 7494; UniProt P17861 XBP1
- BCL2_rna: symbol path_0_sa54; levels 0-1; hgnc BCL2; refseq NM_000657; GeneID 596; UniProt P10415 BCL2; Ensembl ENSG00000171791; refseq NM_000633; hgnc 990
- mitochondrion-endoplasmic_space_reticulum_space_membrane_space_tethering_space__phenotype: symbol path_1_sa97; levels 0-1; GO:1990456
- BCL2: symbol path_0_sa152; levels 0-1; fixed; hgnc BCL2; refseq NM_000657; GeneID 596; UniProt P10415 BCL2; Ensembl ENSG00000171791; refseq NM_000633; hgnc 990
- SQSTM1_space_: symbol path_0_sa238; levels 0-1; fixed; hgnc 11280; Ensembl ENSG00000161011; UniProt Q13501 SQSTM1; hgnc SQSTM1; GeneID 8878; refseq NM_001142298
- CASP4: symbol path_0_sa594; levels 0-1; fixed; EC 3.4.22.57; Ensembl ENSG00000196954; GeneID 837; hgnc 1505; refseq NM_001225; hgnc CASP4; UniProt P49662 CASP4
- EIF2AK3: symbol path_0_sa2; levels 0-1; fixed; hgnc 3255; Ensembl ENSG00000172071; EC 2.7.11.1; hgnc EIF2AK3; UniProt Q9NZJ5 EIF2AK3; GeneID 9451; refseq NM_004836
- Translation_space_initiation_phenotype: symbol path_0_sa96; levels 0-1; GO:0006412
- UPR_phenotype: symbol path_0_sa36; levels 0-1; GO:0006986
- mitochondrial_space_fission_phenotype: symbol path_1_sa169; levels 0-1; GO:0000266
- MAPK8_phosphorylated: symbol path_0_sa41; levels 0-1; EC 2.7.11.24; refseq NM_001278547; Ensembl ENSG00000107643; hgnc MAPK8; UniProt P45983 MAPK8; hgnc 6881; GeneID 5599
- mitochondria_space_fragmentation_phenotype: symbol path_1_sa154; levels 0-1; GO:0043653
- HSPA5_gene: symbol path_1_sa125; levels 0-1; fixed; hgnc HSPA5; Ensembl ENSG00000044574; refseq NM_005347; hgnc 5238; GeneID 3309; UniProt P11021 HSPA5
- release_space_of_space_ER_space_Ca2+_phenotype: symbol path_0_sa132; levels 0-1; GO:0032471
- XBP1_gene: symbol path_0_sa28; levels 0-1; fixed; refseq NM_005080; hgnc 12801; Ensembl ENSG00000100219; hgnc XBP1; GeneID 7494; UniProt P17861 XBP1
- MFN2_endoplasmic_space_reticulum: symbol path_1_sa98; levels 0-1; refseq NM_014874; hgnc 16877; EC 3.6.5.-; hgnc MFN2; Ensembl ENSG00000116688; UniProt O95140 MFN2; GeneID 9927
- BAK1: symbol path_0_sa459; levels 0-1; fixed; refseq NM_001188; Ensembl ENSG00000030110; UniProt Q16611 BAK1; hgnc BAK1; GeneID 578; hgnc 949
- VAPB: symbol path_1_sa147; levels 0-1; fixed; hgnc 12649; Ensembl ENSG00000124164; hgnc VAPB; UniProt O95292 VAPB; GeneID 9217; refseq NM_001195677
- EIF2AK1: symbol path_0_sa290; levels 0-1; fixed; UniProt Q9BQI3 EIF2AK1; refseq NM_014413; EC 2.7.11.1; hgnc EIF2AK1; hgnc 24921; GeneID 27102; Ensembl ENSG00000086232
- BCL2L11_phosphorylated: symbol path_0_sa434; levels 0-1; refseq NM_001204106; hgnc 994; hgnc BCL2L11; GeneID 10018; Ensembl ENSG00000153094; UniProt O43521 BCL2L11
- EIF2S2: symbol path_0_sa88; levels 0-1; fixed; hgnc 3266; hgnc EIF2S2; GeneID 8894; refseq NM_003908; UniProt P20042 EIF2S2; Ensembl ENSG00000125977
- ITPR_endoplasmic_space_reticulum: symbol path_0_sa583; levels 0-1; hgnc ITPR1; hgnc ITPR3; hgnc ITPR2; Ensembl ENSG00000123104; GeneID 3710; refseq NM_002223; refseq NM_002222; UniProt Q14571 ITPR2
- TMBIM6: symbol path_0_sa487; levels 0-1; fixed; hgnc 11723; Ensembl ENSG00000139644; UniProt P55061 TMBIM6; hgnc TMBIM6; GeneID 7009; refseq NM_003217
- MAPK8: symbol path_0_sa40; levels 0-1; fixed; EC 2.7.11.24; refseq NM_001278547; Ensembl ENSG00000107643; hgnc MAPK8; UniProt P45983 MAPK8; hgnc 6881; GeneID 5599
- BCL2L11_cell: symbol path_0_sa433; levels 0-1; refseq NM_001204106; hgnc 994; hgnc BCL2L11; GeneID 10018; Ensembl ENSG00000153094; UniProt O43521 BCL2L11
- MAP1LC3A: symbol path_0_sa239; levels 0-1; fixed; refseq NM_181509; GeneID 84557; hgnc MAP1LC3A; Ensembl ENSG00000101460; hgnc 6838; UniProt Q9H492 MAP1LC3A
- Ca2+_ion_mitochondrial_space_matrix: symbol path_1_sa64; levels 0-1; CHEBI:29108
- ACE2: symbol path_1_sa145; levels 0-1; fixed; Ensembl ENSG00000130234; GeneID 59272; EC 3.4.17.23; EC 3.4.17.-; hgnc 13557; UniProt Q9BYF1 ACE2; refseq NM_001371415; hgnc ACE2

Logical rules
- ERN1:BBC3_complex: level 1 if path_0_sa617 = 1 and path_0_sa476 = 1 and path_0_sa633 = 0; otherwise 0
   inputs: ERN1_endoplasmic_space_reticulum (path_0_sa617) (activates), BBC3 (activates), Persistant_space_ER_space_Stress_phenotype_cell (inhibits)
   PMID 17991856, PMID 23430059
- HSPA5-Spike_space_interaction_complex: level 1 if sa258 = 1 and sa262 = 1; otherwise 0
   inputs: S (activates), HSPA5_default_compartment (activates)
   PMID 32169481, PMID 32340551
   More than one host-cell receptor is reported to be recognized by the viral spike protein, among them is the cell-surface Heat Shock Protein A5 (HSPA5), also termed GRP78 or BiP. Upon viral infection, HSPA5 is upregulated, then translocating to the cell membrane where it is subjected to be recognized by the SARS-CoV-2 spike (PMID: 32340551). The present in silico perspective suggests the existence of a COVID-19 spike protein-GRP78 binding site. The binding is more favorable between regions III (C391-C525) and IV (C480-C488) of the spike protein model and GRP78. Region IV is the main driving for
- Ternary_space_Complex_complex: level 1 if path_0_csa7 = 1 and path_0_sa95 = 1 and path_0_csa34 = 1; otherwise 0
   inputs: EIF2:GDP:Met-tRNA_complex (activates), GTP_simple_molecule (activates), EIF2B_complex (activates)
   PMID 23850759
- FIS1:BCAP31_complex: level 1 if path_1_sa156 = 1 and path_1_sa158 = 1; otherwise 0
   inputs: BCAP31 (activates), FIS1 (activates)
   PMID 21183955
   Fis1 and Bap31 interact. The Fis1-Bap31 complex (ARCosome) that spans the mitochondria-ER interface serves as a platform to activate the initiator procaspase-8, and thereby bridges two critical organelles for apoptosis signalling (PMID:21183955)
- SIGMAR1:HSPA5_complex: level 1 if path_1_sa87 = 1 and path_1_sa82 = 1; otherwise 0
   inputs: HSPA5_endoplasmic_space_reticulum (activates), SIGMAR1_endoplasmic_space_reticulum (activates)
   PMID 30590907, PMID 17981125, PMID 25704011
   IP were performed in wild-type CHO cells. Endogenous Sig-1Rs co-immunoprecipitated BiP (=HSPA5=GRP78), and conversely BiP co-immunoprecipitated endogenous Sig-1Rs. Importantly, efficient coIP of these endogenous proteins requires using lysates from MAM in which both Sig-1Rs and BiP are enriched. No other ER chaperones, including GRP94, calnexin, calreticulin, PDI, ERp57, and cyclophilin B could be detected in immunoprecipitants of endogenous Sig-1Rs, indicating a highly specific interaction between Sig-1Rs and BiP (PMID:17981125).The C-terminus of the sigma-1 receptor possesses a molecular cha
- EIF2:GDP:Met-tRNA_complex: level 1 if path_0_sa293 = 1 and path_0_csa30 = 1 or path_0_csa8 = 1 and path_0_sa103 = 1; otherwise 0
   inputs: Met-tRNA_rna (activates), EIF2:GDP_complex (activates), Ternary_space_Complex_complex (activates), GDP_simple_molecule (activates)
   PMID 23850759, PMID 12667446, PMID 23850759
- VAPB:RMDN3_complex: level 1 if path_1_sa147 = 1 and path_1_sa146 = 1; otherwise 0
   inputs: VAPB (activates), RMDN3 (activates)
   PMID 28132811
   The integral ER protein vesicle-associated membrane protein-associated protein B (VAPB) was shown to bind to the outer mitochondrial membrane protein, protein tyrosine phosphatase interacting protein 51 (PTPIP51=RMDN3) (PMID: 28132811).
- TRAF2:ERN1_complex: level 1 if (path_0_csa19 = 1 or path_0_csa20 = 1 or path_0_sa458 = 1 or path_0_sa459 = 1) and path_0_csa2 = 1 and path_0_sa119 = 1 and path_0_sa152 = 0 and path_0_sa153 = 0 and path_0_sa231 = 0; otherwise 0
   inputs: ERN1:Unfolded_space_protein_complex (activates), TRAF2 (activates), BAK1:ERN1_complex (activates), BAX:ERN1_complex (activates), BCL2 (inhibits), BCL2L1 (inhibits), Persistant_space_ER_space_Stress_phenotype_endoplasmic_space_reticulum (inhibits), BAX_endoplasmic_space_reticulum (activates), BAK1 (activates)
   PMID 30773986, PMID 23850759, PMID 26587781, PMID 23430059
- MCU:MICU1:MICU2:SMDT1_complex: level 1 if path_1_sa33 = 1 and path_1_sa32 = 1 or path_1_sa34 = 1 and path_1_sa35 = 1; otherwise 0
   inputs: MCU2 (activates), MCU1 (activates), MCU (activates), SMDT1 (activates)
   PMID 24231807, PMID 24231807
- MFN1:MFN2_complex: level 1 if path_1_sa98 = 1 and path_1_sa99 = 1; otherwise 0
   inputs: MFN2_endoplasmic_space_reticulum (activates), MFN1 (activates)
   PMID 30590907, PMID 29491369, PMID 19052620
   MFN2, a dynamin-related GTPase identified at the ER surface, contributes to ER and mitochondria tethering either by homologous interaction between ER-associated MFN2 and mitochondrial MFN2 or by heterologous interaction with mitofusin 1 (MFN1), a homolog protein only located at the outer mitochondrial membrane.(PMID:29491369)
- PACS2-ADAM17_space_interaction_complex: level 1 if path_1_sa175 = 1 and path_1_sa174 = 1; otherwise 0
   inputs: PACS2_early_space_endosome (activates), ADAM17_early_space_endosome (activates)
   PMID 26108729
   PACS-2 co-localizes with ADAM17 on early endosomes (PMID:26108729).
- EIF2:GDP_complex: level 1 if path_0_sa88 = 1 and path_0_csa31 = 1 and path_0_sa90 = 1; otherwise 0
   inputs: EIF2S2 (activates), EIF2S3:GDP_complex (activates), EIF2S1 (activates)
   PMID 23850759, PMID 12667446, PMID 12601012
- EIF2AK3:EIF2AK3_complex: level 1 if (path_0_sa231 = 1 or path_0_sa203 = 1) and path_0_sa2 = 1; otherwise 0
   inputs: EIF2AK3 (activates), Persistant_space_ER_space_Stress_phenotype_endoplasmic_space_reticulum (activates), Unfolded_space_protein (activates)
   PMID 17991856
- MFN2:MFN2_complex: level 1 if path_1_sa98 = 1 and path_1_sa153 = 1; otherwise 0
   inputs: MFN2_endoplasmic_space_reticulum (activates), MFN2_mitochondrion (activates)
   PMID 29491369, PMID 19052620
   MFN2 regulates shape of the ER and tethers it to mitochondria, by engaging in homo- and hetero-complexes comprising MFN2 at the ER and MFN2 or MFN1 on mitochondria. Ablation or silencing of mitofusin 2 in mouse embryonic fibroblasts and HeLa cells disrupts ER morphology and loosens ER–mitochondria interactions, thereby reducing the efficiency of mitochondrial Ca2+ uptake in response to stimuli that generate inositol-1,4,5-trisphosphate(PMID:19052620). MFN2, a dynamin-related GTPase identified at the ER surface, contributes to ER and mitochondria tethering either by homologous interaction betwe
- ERN1:Unfolded_space_protein_complex: level 1 if path_0_sa1 = 1 and path_0_sa203 = 1; otherwise 0
   inputs: ERN1_endoplasmic_space_reticulum (path_0_sa1) (activates), Unfolded_space_protein (activates)
   PMID 30773986, PMID 23850759, PMID 26587781, PMID 23430059
- ACE2-SARS-CoV_space_interaction_complex: level 1 if path_1_sa178 = 1 and sa258 = 1 and path_1_sa180 = 0; otherwise 0
   inputs: ACE2,_space_membrane-bound (activates), S (activates), ACE2,_space_soluble (inhibits)
   PMID 19411314, PMID 15983030
   ACE2 must be cell attached to function as a SARS-CoV receptor. Soluble ACE2 was enzymatically active and partially inhibited virus entry into target cells via sACE2 competition for S protein binding. The SARS CoV spike receptor-binding domain is bound to ACE2 (PMID:19411314). A soluble form of ACE2, lacking its cytosolic and transmembrane domains, has been shown to block binding of the SARS-CoV spike protein to its receptor (PMID: 15983030).
- CASP8:FADD:MAP1LC3A:SQSTM1:ATG5_complex: level 1 if (path_0_sa254 = 1 or path_0_sa231 = 1) and path_0_csa25 = 1 and path_0_sa238 = 1 and path_0_sa239 = 1 and path_0_sa241 = 1; otherwise 0
   inputs: CASP8:CASP8-ubq:FADD_complex (activates), SQSTM1_space_ (activates), MAP1LC3A (activates), ATG5 (activates), TRIM13 (activates), Persistant_space_ER_space_Stress_phenotype_endoplasmic_space_reticulum (activates)
   PMID 17991856
- SIGMAR1:ITPR3_complex: level 1 if (path_1_sa69 = 1 or path_1_sa60 = 1) and path_1_sa86 = 1 and path_1_sa88 = 1; otherwise 0
   inputs: SIGMAR1_mitochondria-associated_space_endoplasmic_space_reticulum_space_membrane (activates), ITPR3 (activates), ER_space_stress_phenotype (activates), Ca2+space_ER_space_depletion_phenotype (activates)
   PMID 30590907, PMID 17981125
   Under continuous ER Ca2+ depletion, Sig-1R was triggered to dissociate from BiP to bind IP3R3 (=ITPR3) and redistribute from MAM to the entire ER network (PMID:17981125). When ER is under stress or when ER Ca2+ is depleted, SigR1 switches its interacting partner from BiP (=HSPA5=GRP78) to IP3R (=ITPR3). This process protects IP3R from degradation, resulting in restoration of Ca2+ transfer from the ER to mitochondria.(PMID:30590907)
- ACE2:Spike_complex: level 1 if path_1_sa145 = 1 and sa258 = 1; otherwise 0
   inputs: ACE2 (activates), S (activates)
   PMID 32075877, PMID 32225175
   The crystal structure of the receptor-binding domain (RBD) of the spike protein of SARS-CoV-2 in complex with ACE2 was determined (PMID:32225175). Biophysical and structural evidence are provided that the 2019-nCoV S protein binds angiotensin-converting enzyme 2 (ACE2) with higher affinity than does severe acute respiratory syndrome (SARS)-CoV S (PMID:32075877).
- EIF2-P:GDP_complex: level 1 if path_0_sa87 = 1 and path_0_sa88 = 1 and path_0_csa31 = 1; otherwise 0
   inputs: EIF2S1_phosphorylated (activates), EIF2S2 (activates), EIF2S3:GDP_complex (activates)
   PMID 23850759, PMID 12667446, PMID 12601012
- ERN1:BCL2L11_complex: level 1 if path_0_sa617 = 1 and path_0_sa475 = 1 and path_0_sa633 = 0; otherwise 0
   inputs: ERN1_endoplasmic_space_reticulum (path_0_sa617) (activates), BCL2L11_endoplasmic_space_reticulum (activates), Persistant_space_ER_space_Stress_phenotype_cell (inhibits)
   PMID 23850759, PMID 26587781, PMID 23430059
- Mitochondrial_space_calcium_space_uniporter_space_complex_complex: level 1 if path_1_csa16 = 1; otherwise 0
   inputs: MCU:MICU1:MICU2:SMDT1_complex (activates)
   PMID 24231807
   MICU1, MICU2, MCUb and EMRE were detected by protein immunoblotting after immunoprecipitation of MCU-FLAG from HEK-293T and HeLa cells.(PMID:24231807).
- CAPN1:Ca2+_complex: level 1 if path_0_sa602 = 1 and path_0_sa164 = 1 and path_0_sa259 = 1; otherwise 0
   inputs: CAPN1 (activates), Ca2+_ion_cell (activates), high_space_Ca2+space_cytosolic_space_concentration_phenotype (activates)
   PMID 19931333
- autophagy_phenotype: level 1 if path_1_sa88 = 0 or path_1_sa146 = 0 or path_1_sa97 = 0 or path_1_sa147 = 0; otherwise 0
   inputs: ITPR3 (inhibits), RMDN3 (inhibits), mitochondrion-endoplasmic_space_reticulum_space_membrane_space_tethering_space__phenotype (inhibits), VAPB (inhibits)
   PMID 28132811, PMID 28132811, PMID 28132811, PMID 28132811
   Disruption of Ca2+ transfer from MAM-located IP3 receptors to mitochondria stimulates autophagy (PMID: 28132811). VAPB or PTPIP51 (= RMDN3) overexpression inhibits basal autophagy and autophagic flux (PMID: 28132811). Loosening ER-mitochondria contacts via loss of VAPB or PTPIP51 induces whereas tightening contacts by overexpression of VAPB or PTPIP51 impairs basal autophagy (PMID:28132811). VAPB or PTPIP51 (= RMDN3) overexpression inhibits basal autophagy and autophagic flux (PMID: 28132811).
- Apoptosis_phenotype_cell: level 1 if path_0_sa434 = 1 or path_0_sa620 = 1 or path_0_sa599 = 1 or path_0_sa46 = 1 or path_0_sa127 = 1 or path_0_sa135 = 1 or path_0_sa597 = 1 or path_0_csa26 = 1 or path_0_sa486 = 1 or path_0_sa436 = 1; otherwise 0
   inputs: BCL2L11_phosphorylated (activates), MAPK14_phosphorylated (activates), cleaved~CASP9 (activates), DDIT3_phosphorylated (activates), BAX_phosphorylated (activates), Cell_space_survival_phenotype (activates), cleaved~CASP3 (activates), CASP8:FADD:MAP1LC3A:SQSTM1:ATG5_complex (activates), TRIB3 (activates), BID_phosphorylated (activates)
   PMID 23850759, PMID 23430059, PMID 23850759, PMID 23850759, PMID 30662442, PMID 23850759
- ATF6_nucleus: level 1 if path_0_sa57 = 1; otherwise 0
   inputs: ATF6_Golgi_space_apparatus (activates)
   PMID 23850759, PMID 17991856, PMID 26587781, PMID 18360008
- EIF2AK2: level 1 if path_0_sa287 = 1 and path_0_sa288 = 1 and path_0_sa624 = 0; otherwise 0
   inputs: EIF2AK2 (activates), presence_space_of_space_dsRNA_phenotype (activates), DNAJC3 (inhibits)
   PMID 23850759, PMID 26587781, PMID 12601012
- AP-1_phosphorylated_phosphorylated: level 1 if (path_0_sa41 = 1 or path_0_sa629 = 1) and path_0_sa260 = 1; otherwise 0
   inputs: AP-1 (activates), MAPK8_phosphorylated (activates), DDIT3 (activates)
   PMID 23850759, PMID 26587781
- EIF2S1_phosphorylated: level 1 if (path_0_csa21 = 1 or path_0_csa35 = 1 or path_0_sa287 = 1) and path_0_sa90 = 1 and path_0_sa624 = 0; otherwise 0
   inputs: EIF2S1 (activates), EIF2AK3:EIF2AK3_complex (activates), GCN2:ATP_complex (activates), EIF2AK2 (activates), DNAJC3 (inhibits)
   PMID 23850759, PMID 26587781, PMID 12667446, PMID 12601012, PMID 18360008
- cleaved~CASP9: level 1 if path_0_sa598 = 1 and path_0_sa595 = 1; otherwise 0
   inputs: CASP9 (activates), cleaved~CASP4 (activates)
   PMID 18955970, PMID 19931333, PMID 24373849
- Cell_space_survival_phenotype: level 1 if path_0_sa44 = 1; otherwise 0
   inputs: Apoptosis_phenotype_cell (activates)
   PMID 23850759
- mitochondrial_space_outer_space_membrane_space_depolarization_phenotype: level 1 if path_1_sa158 = 1; otherwise 0
   inputs: FIS1 (activates)
   PMID 21183955
   Fis1 expression leads to increased mitochondrial calcium accumulation and to outer mitochondrial membrane depolarization (PMID:21183955).
- CDK5: level 1 if path_0_sa146 = 1 and path_0_sa58 = 1; otherwise 0
   inputs: CDK5 (activates), ER_space_Stress_phenotype (activates)
   PMID 23850759
- ADAM17_cell: level 1 if path_1_csa18 = 1; otherwise 0
   inputs: PACS2-ADAM17_space_interaction_complex (activates)
   PMID 26108729
   The sorting protein PACS-2 was identified as a regulator of ADAM17 trafficking and ErbB signalling. PACS-2 regulates cell-surface availability of mature ADAM17. It was found that PACS-2 interacted with mature ADAM17, and that PACS-2/ADAM17 co-localization overlapped substantially with transferrin-positive early endosomes. PACS-2 knockdown decreases the recycling and stability of internalized ADAM17. Hence, PACS-2 sustains ADAM17 cell-surface activity by diverting ADAM17 away from degradative pathways (PMID:26108729). The metalloproteinase ADAM17 is responsible for mediating ACE2 shedding from
- HSPA5_endoplasmic_space_reticulum: level 1 if (path_1_sa69 = 1 or path_1_sa60 = 1) and path_1_csa13 = 1 or path_1_sa149 = 1 and path_1_sa69 = 1 and path_1_sa145 = 0 or path_0_csa1 = 1 and path_0_sa203 = 1; otherwise 0
   inputs: SIGMAR1:HSPA5_complex (activates), ER_space_stress_phenotype (activates), Ca2+space_ER_space_depletion_phenotype (activates), HSPA5_rna (activates), ACE2 (inhibits), ATF6:HSPA5_complex (activates), Unfolded_space_protein (activates)
   PMID 30590907, PMID 17981125, PMID 25704011, PMID 31775868, PMID 22511781, PMID 23850759
   Under continuous ER Ca2+ depletion, Sig-1R was triggered to dissociate from BiP to bind IP3R3 (=ITPR3) and redistribute from MAM to the entire ER network (PMID:17981125). When ER is under stress or when ER Ca2+ is depleted, SigR1 switches its interacting partner from BiP (=HSPA5=GRP78) to IP3R (=ITPR3). This process protects IP3R from degradation, resulting in restoration of Ca2+ transfer from the ER to mitochondria.(PMID:30590907) The protein levels of GRP78 (=HSPA5), eIF2alpha, ATF4, and CHOP were all significantly up-regulated in the skeletal muscle of the ACE2 KO mice (PMID:31775868). Time
- ACE2,_space_soluble: level 1 if path_1_sa145 = 1 and path_1_sa171 = 1; otherwise 0
   inputs: ACE2 (activates), ADAM17_cell (activates)
   PMID 19411314, PMID 15983030, PMID 32264791
   ADAM17 is responsible for constitutive ACE2 shedding in primary human airway epithelial cells (PMID:19411314). The metalloproteinase ADAM17 is responsible for mediating ACE2 shedding from the cell membrane-bound domain, which can be promoted by Ang II, and release of ACE2 as a soluble form in plasma impairing brain ACE2 compensatory activity and thus contributing to the development of neurogenic hypertension. ADAM17 (a disintegrin and metalloproteinase 17)-mediated proteolytic cleavage of ACE2 is upregulated by endocytosed SARS-CoV-2 spike proteins (PMID:32264791).
- HSPA5_rna: level 1 if path_1_sa125 = 1 and sa258 = 1 and path_1_sa145 = 0; otherwise 0
   inputs: HSPA5_gene (activates), ACE2 (inhibits), S (activates)
   PMID 31775868, PMID 22511781, PMID 16940539
   The protein levels of GRP78, eIF2alpha, ATF4, and CHOP were all significantly up-regulated in the skeletal muscle of the ACE2 KO mice (PMID:31775868).SARS-CoV S, E, M, and NSP6 proteins were expressed in 293FT cells. All four proteins have at least one transmembrane domain and are abundantly expressed in infected cells. It was observed that among the four, only S activated transcription from GRP94/78 promoters to approximately fivefold. A comparison with M, E, and NSP6 proteins indicates that SARS-CoV spike (S) protein sufficiently induces transcriptional activation of several UPR effectors, i
- GDP_simple_molecule: level 1 if path_0_csa7 = 1 and path_0_sa95 = 1 and path_0_csa34 = 1; otherwise 0
   inputs: EIF2:GDP:Met-tRNA_complex (activates), GTP_simple_molecule (activates), EIF2B_complex (activates)
   PMID 23850759
- ERAD_phenotype: level 1 if path_0_sa627 = 1; otherwise 0
   inputs: XBP1 (activates)
   PMID 26137585, PMID 23850759, PMID 26587781
- Persistant_space_ER_space_Stress_phenotype_endoplasmic_space_reticulum: level 1 if path_0_sa58 = 1; otherwise 0
   inputs: ER_space_Stress_phenotype (activates)
   PMID 17991856
- ACE2,_space_membrane-bound: level 1 if path_1_sa145 = 1 and path_1_sa171 = 1; otherwise 0
   inputs: ACE2 (activates), ADAM17_cell (activates)
   PMID 19411314, PMID 15983030, PMID 32264791
   ADAM17 is responsible for constitutive ACE2 shedding in primary human airway epithelial cells (PMID:19411314). The metalloproteinase ADAM17 is responsible for mediating ACE2 shedding from the cell membrane-bound domain, which can be promoted by Ang II, and release of ACE2 as a soluble form in plasma impairing brain ACE2 compensatory activity and thus contributing to the development of neurogenic hypertension. ADAM17 (a disintegrin and metalloproteinase 17)-mediated proteolytic cleavage of ACE2 is upregulated by endocytosed SARS-CoV-2 spike proteins (PMID:32264791).

This is 948 (SBML model, repository marinaEM/Hipathia_IFN1_Renin-Angiotensin_analysis).

Organism: Homo sapiens (part 2 of 3)